# bZIP transcription factor complex, BATF-DDIT3
Organism: Homo sapiens
Complex Portal accession: CPX-7004
Also called: DDIT3-BATF transcription factor complex; BATF-CHOP complex
Assembly: Heterodimer

Transcription factor complex which binds to a specific DNA consensus sequence to regulate transcription. The DNA recognition sequence depends on the composition of the bZIP dimer with the complex either binding to the preferred region of one of the partners or to a novel bZIP cognate site.

Properties: Dimerization is mediated by the basic leucine-zipper (bZIP) 60-80 amino acid domain, consisting of a highly conserved DNA binding basic region and a more diversified leucine zipper dimerization region. The latter domain adopts an alpha helical structure where leucine, or leucine-like, side chains line up on the same side of the helix and interact with the alpha helix of the leucine zipper of the other family member to enable dimer formation. DNA binding specificity appears to be linked to low-affinity binding sites which guide transcription factors to their cognate target sites.

Gene Ontology: regulation of transcription by RNA polymerase II (GO:0006357); nucleus (GO:0005634); RNA polymerase II transcription regulatory region sequence-specific DNA binding (GO:0000977); DNA-binding transcription factor activity, RNA polymerase II-specific (GO:0000981); RNA polymerase II transcription regulator complex (GO:0090575)

Components:
- DDIT3 (DNA damage-inducible transcript 3 protein, UniProt P35638), 1 copy
- BATF (Basic leucine zipper transcriptional factor ATF-like, UniProt Q16520), 1 copy

Evidence: physical interaction evidence used in manual assertion (ECO:0000353); intact:EBI-26585995
References: PMID 28186491, PMID 23661758